Curated chemical-gene interactions, Comparative Toxicogenomics Database
Organism: Homo sapiens

The compound results in decreased activity of protein:
- ABCB11 (PMID 24014644)
- KCNH2 (PMID 24052561)

Interactions in context:
- the compound inhibits the reaction [ABCB11 protein results in increased transport of Taurocholic Acid] (PMID 24014644)
- the compound inhibits the reaction [Arsenic Trioxide results in increased degradation of KCNH2 protein] (PMID 28521025)
- the compound inhibits the reaction [2,3,5,6-tetrafluoro-4-methylbenzyl (Z)-(1RS)-cis-3-(2-chloro-3,3,3-trifluoroprop-1-enyl)-2,2-dimethylcyclopropanecarboxylate results in increased activity of SCN5A protein] (PMID 29306026)

Effects on cell and tissue processes:
- the compound inhibits the reaction [MYH7 gene mutant form results in increased positive regulation of calcium-mediated signaling], in Induced Pluripotent Stem Cells, Myocytes, Cardiac, Cells, Cultured (PMID 29741611)
- the compound inhibits the reaction [[2,3,5,6-tetrafluoro-4-methylbenzyl (Z)-(1RS)-cis-3-(2-chloro-3,3,3-trifluoroprop-1-enyl)-2,2-dimethylcyclopropanecarboxylate results in increased activity of SCN5A protein] which results in increased positive regulation of voltage-gated sodium channel activity], in HEK293 Cells (PMID 29306026)

Compound: Ranolazine (MeSH D000069458)
